N-Methylanthraniloyl-CoA (cpd08876) in ModelSEED biochemistry

formula C29H39N8O17P3S, charge -4, mass 897.0; SMILES CNc1ccccc1C(=O)SCCNC(=O)CCNC(=O)[C@H](O)C(C)(C)COP(=O)([O-])OP(=O)([O-])OC[C@H]1O[C@@H](n2cnc3c(N)ncnc32)[C@H](O)[C@@H]1OP(=O)([O-])[O-]; InChIKey DYCZFHXLKCLDQL-SXQYHYLKSA-J

Synonyms: 3'-phosphonatoadenosine 5'-{3-[3-hydroxy-2,2-dimethyl-4-({3-[(2-{[2-(methylamino)benzoyl]sulfanyl}ethyl)amino]-3-oxopropyl}amino)-4-oxobutyl] diphosphate}; N-methylanthraniloyl-CoA tetraanion; N-methylanthraniloyl-coenzyme A(4-); S-(2-aminobenzoyl)-CoA(4-)

KEGG C12092; MetaCyc N-METHYLANTHRANILOYL-COA; ChEBI 58630

Formed in:
- ATP + CoA + N-Methylanthranilate <=> PPi + AMP + N-Methylanthraniloyl-CoA (rxn05125, EC 6.2.1.-, 6.2.1.32)
Consumed in:
- 3 H+ + 3 Malonyl-CoA + N-Methylanthraniloyl-CoA => H2O + 4 CoA + 3 CO2 + 1,3-Dihydroxy-N-methylacridone (rxn05016, EC 2.3.1.159)
- 3 Malonyl-CoA + N-Methylanthraniloyl-CoA <=> 4 CoA + 3 CO2 + 1,3-Dihydroxy-N-methylacridone (rxn17463, EC 2.3.1.159)